Glucosinolate biosynthesis
KEGG reference pathway map00966
Class: Metabolism > Biosynthesis of other secondary metabolites

Glucosinolates are biologically active secondary metabolites found in Brassicaceae (mustard family) and related families.These compounds are genetically variable within plant species and used as natural pesticides, such as against insect herbivores. All glucosinolates share a common structure consisting of a beta-thioglucose moiety, a sulfonated oxime moiety, and a variable aglycone side chain derived from an alpha-amino acid. Genes encoding glucosinolate biosynthetic enzymes have been identified in Arabidopsis thaliana by genetic polymorphisms and loss-of-function mutations. This map shows examples of side chain elongation in methionine-derived glucosinolates and the core pathway for biosynthesis of glucosinolates from amino acids.

Reactions
* L-Leucine <=> 4-Methyl-2-oxopentanoate. Reaction R01090: L-Leucine + 2-Oxoglutarate <=> 4-Methyl-2-oxopentanoate + L-Glutamate [EC 2.6.1.42, 2.6.1.6, 2.6.1.67]. Catalysed by branched-chain amino acid aminotransferase (ilvE, K00826). Genes: human BCAT1, BCAT2; budding yeast BAT1, BAT2; Arabidopsis BCAT-1, BCAT-2, BCAT7, AT1G50110, BCAT3, ATBCAT-5; E. coli ilvE.
* L-Valine <=> 3-Methyl-2-oxobutanoic acid. Reaction R01214: L-Valine + 2-Oxoglutarate <=> 3-Methyl-2-oxobutanoic acid + L-Glutamate [EC 2.6.1.42, 2.6.1.6]. Catalysed by branched-chain amino acid aminotransferase (ilvE, K00826). Genes: human BCAT1, BCAT2; budding yeast BAT1, BAT2; Arabidopsis BCAT-1, BCAT-2, BCAT7, AT1G50110, BCAT3, ATBCAT-5; E. coli ilvE.
* L-Isoleucine <=> (S)-3-Methyl-2-oxopentanoic acid. Reaction R02199: L-Isoleucine + 2-Oxoglutarate <=> (S)-3-Methyl-2-oxopentanoic acid + L-Glutamate [EC 2.6.1.42]. Catalysed by branched-chain amino acid aminotransferase (ilvE, K00826). Genes: human BCAT1, BCAT2; budding yeast BAT1, BAT2; Arabidopsis BCAT-1, BCAT-2, BCAT7, AT1G50110, BCAT3, ATBCAT-5; E. coli ilvE.
* L-Tryptophan => Indole-3-acetaldehyde oxime. Reaction R08160: L-Tryptophan + 2 [Reduced NADPH---hemoprotein reductase] + 2 Oxygen <=> Indole-3-acetaldehyde oxime + 2 [Oxidized NADPH---hemoprotein reductase] + CO2 + 3 H2O [EC 1.14.14.156]. Catalysed by tryptophan N-monooxygenase (CYP79B1_2, K11812); tryptophan N-monooxygenase (CYP79B3, K11813). Genes: Arabidopsis CYP79B2, CYP79B3.
* Indole-3-acetaldehyde oxime => S-(Indolylmethylthiohydroximoyl)-L-cysteine. Reaction R08168: Indole-3-acetaldehyde oxime + L-Cysteine + NADPH + Oxygen + H+ <=> S-(Indolylmethylthiohydroximoyl)-L-cysteine + NADP+ + 2 H2O [EC 1.14.14.45]. Catalysed by aromatic aldoxime N-monooxygenase (CYP83B1, K11818). Genes: Arabidopsis CYP83B1.
* S-(Indolylmethylthiohydroximoyl)-L-cysteine => Indolylmethylthiohydroximate. Reaction R08170: S-(Indolylmethylthiohydroximoyl)-L-cysteine + H2O <=> Indolylmethylthiohydroximate + Pyruvate + Ammonia [EC 4.4.1.-]. Catalysed by S-alkyl-thiohydroximate lyase SUR1 (SUR1, RTY, K11819). Genes: Arabidopsis SUR1.
* Indolylmethylthiohydroximate => Indolylmethyl-desulfoglucosinolate. Reaction R08164: Indolylmethylthiohydroximate + UDP-glucose <=> Indolylmethyl-desulfoglucosinolate + UDP [EC 2.4.1.195]. Catalysed by N-hydroxythioamide S-beta-glucosyltransferase (UGT74B1, K11820). Genes: Arabidopsis UGT74B1.
* Indolylmethyl-desulfoglucosinolate => Glucobrassicin. Reaction R08167: Indolylmethyl-desulfoglucosinolate + 3'-Phosphoadenylyl sulfate <=> Glucobrassicin + Adenosine 3',5'-bisphosphate [EC 2.8.2.24]. Catalysed by aromatic desulfoglucosinolate sulfotransferase (ST5A, SOT16, K11821). Genes: Arabidopsis SOT16.
* Links Glucobrassicin and Indolyl-N-(sulfonatooxy)methanimidothioate. Reaction R13793: Glucobrassicin + H2O <=> Indolyl-N-(sulfonatooxy)methanimidothioate + D-Glucose. Catalysed by myrosinase (K01237). Genes: Arabidopsis BGLU34, BGLU35, BGLU36, TGG2, TGG1, TGG3.
* Links Indolyl-N-(sulfonatooxy)methanimidothioate and 3-Indoleacetonitrile. Reaction R13794: Indolyl-N-(sulfonatooxy)methanimidothioate <=> 3-Indoleacetonitrile + Sulfate + Sulfur. Catalysed by thiohydroximate-O-sulfate sulfate/sulfur-lyase (nitrile-forming) (NSP, K26380). Genes: Arabidopsis NSP2, NSP3, NSP1, NSP4, NSP5.
* L-Methionine <=> 4-Methylthio-2-oxobutanoic acid. Reaction R08618: L-Methionine + 2-Oxo acid <=> 4-Methylthio-2-oxobutanoic acid + L-Amino acid [EC 2.6.1.88]. Catalysed by methionine transaminase (BCAT4, K21346). Genes: Arabidopsis BCAT4.
* 4-Methylthio-2-oxobutanoic acid => 2-(2'-Methylthio)ethylmalic acid. Reaction R08619: 4-Methylthio-2-oxobutanoic acid + Acetyl-CoA + H2O <=> 2-(2'-Methylthio)ethylmalic acid + CoA [EC 2.3.3.17]. Catalysed by methylthioalkylmalate synthase 1 (MAM1, IMS3, K15741); methylthioalkylmalate synthase 3 (MAM3, IMS2, K15742). Genes: Arabidopsis MAM1, IMS2.
* Reaction R08620: 2-(2'-Methylthio)ethylmalic acid <=> 3-(2'-Methylthio)ethylmalic acid [EC 4.2.1.170]. Catalysed by 3-isopropylmalate/(R)-2-methylmalate dehydratase large subunit (leuC, IPMI-L, K01703); 3-isopropylmalate/methylthioalkylmalate dehydratase small subunit (MAM-IS, IPMI2, K21359). Genes: Arabidopsis IIL1, IPMI2, IPMI1; E. coli leuC.
* 3-(2'-Methylthio)ethylmalic acid => 2-Oxo-5-methylthiopentanoic acid. Reaction R08621: 3-(2'-Methylthio)ethylmalic acid + NAD+ <=> 2-Oxo-5-methylthiopentanoic acid + CO2 + NADH + H+ [EC 1.1.1.-]. Catalysed by 3-isopropylmalate/methylthioalkylmalate dehydrogenase (MAM-D, IMDH3, K21360). Genes: Arabidopsis IMD1.
* 2-Oxo-5-methylthiopentanoic acid <=> Homomethionine. Reaction R08622: 2-Oxo-5-methylthiopentanoic acid + L-Amino acid <=> Homomethionine + 2-Oxo acid [EC 2.6.1.-]. Catalysed by branched-chain amino acid aminotransferase (ilvE, K00826). Genes: human BCAT1, BCAT2; budding yeast BAT1, BAT2; Arabidopsis BCAT-1, BCAT-2, BCAT7, AT1G50110, BCAT3, ATBCAT-5; E. coli ilvE.
* Homomethionine => 4-Methylthiobutanaldoxime. Reaction R08665: Homomethionine + 2 [Reduced NADPH---hemoprotein reductase] + 2 Oxygen <=> 4-Methylthiobutanaldoxime + 2 [Oxidized NADPH---hemoprotein reductase] + CO2 + 3 H2O [EC 1.14.14.42]. Catalysed by homomethionine N-monooxygenase (CYP79F1, K12154). Genes: Arabidopsis CYP79F1.
* 4-Methylthiobutanaldoxime => S-(4-Methylthiobutylthiohydroximoyl)-L-cysteine. Reaction R08666: 4-Methylthiobutanaldoxime + L-Cysteine + [Reduced NADPH---hemoprotein reductase] + Oxygen <=> S-(4-Methylthiobutylthiohydroximoyl)-L-cysteine + [Oxidized NADPH---hemoprotein reductase] + 2 H2O [EC 1.14.14.43]. Catalysed by (methylthio)alkanaldoxime N-monooxygenase (CYP83A1, K12156). Genes: Arabidopsis CYP83A1.
* S-(4-Methylthiobutylthiohydroximoyl)-L-cysteine => 4-Methylthiobutylthiohydroximate. Reaction R08667: S-(4-Methylthiobutylthiohydroximoyl)-L-cysteine + H2O <=> 4-Methylthiobutylthiohydroximate + Pyruvate + Ammonia [EC 4.4.1.-]. Catalysed by S-alkyl-thiohydroximate lyase SUR1 (SUR1, RTY, K11819). Genes: Arabidopsis SUR1.
* 4-Methylthiobutylthiohydroximate => 3-Methylthiopropyl-desulfoglucosinolate. Reaction R08668: 4-Methylthiobutylthiohydroximate + UDP-glucose <=> 3-Methylthiopropyl-desulfoglucosinolate + UDP [EC 2.4.1.195]. Catalysed by N-hydroxythioamide S-beta-glucosyltransferase (UGT74B1, K11820). Genes: Arabidopsis UGT74B1.
* 3-Methylthiopropyl-desulfoglucosinolate => Glucoiberverin. Reaction R08669: 3-Methylthiopropyl-desulfoglucosinolate + 3'-Phosphoadenylyl sulfate <=> Glucoiberverin + Adenosine 3',5'-bisphosphate [EC 2.8.2.-]. Catalysed by aromatic desulfoglucosinolate sulfotransferase (ST5A, SOT16, K11821); aliphatic desulfoglucosinolate sulfotransferase (ST5B_C, SOT18_17, K22321). Genes: Arabidopsis SOT16, SOT17, SOT18.
* Links Glucoiberverin and Glucoiberin. Reaction R13773: Glucoiberverin + NADPH + H+ + Oxygen <=> Glucoiberin + NADP+ + H2O. Catalysed by aliphatic glucosinolate S-oxygenase (GS-OX, K22324). Genes: Arabidopsis FMO_GS-OX5, FMO_GS-OX2, FMO_GS-OX3, FMO_GS-OX4, FMO_GS-OX1.
* Reaction R13774: Glucoiberin <=> Sinigrin. Catalysed by 2-oxoglutarate-dependent dioxygenase (AOP2, K29295). Genes: Arabidopsis AOP3.
* Links Sinigrin and N-(Sulfonatooxy)prop-2-enimidothioate. Reaction R13778: Sinigrin + H2O <=> N-(Sulfonatooxy)prop-2-enimidothioate + D-Glucose [EC 3.2.1.147]. Catalysed by myrosinase (K01237). Genes: Arabidopsis BGLU34, BGLU35, BGLU36, TGG2, TGG1, TGG3.
* Links N-(Sulfonatooxy)prop-2-enimidothioate and 3-Butenylnitrile. Reaction R13796: N-(Sulfonatooxy)prop-2-enimidothioate <=> 3-Butenylnitrile + Sulfate + Sulfur. Catalysed by thiohydroximate-O-sulfate sulfate/sulfur-lyase (nitrile-forming) (NSP, K26380). Genes: Arabidopsis NSP2, NSP3, NSP1, NSP4, NSP5.
* Sinigrin => Sinigrin-6-phosphate. Reaction R13791: Sinigrin + Protein N(pi)-phospho-L-histidine <=> Sinigrin-6-phosphate + Protein histidine [EC 2.7.1.-]. Catalysed by beta-glucoside PTS system EIICBA component (bglF, bglP, K02757). Genes: E. coli bglF.
* Sinigrin-6-phosphate => Allyl isothiocyanate. Reaction R13792: Sinigrin-6-phosphate + H2O <=> Allyl isothiocyanate + Sulfate + D-Glucose 6-phosphate [EC 3.2.1.86]. Catalysed by 6-phospho-beta-glucosidase (bglA, K01223). Genes: E. coli ascB, bglA, bglB.
* 2-Oxo-5-methylthiopentanoic acid => 2-(3'-Methylthio)propylmalic acid. Reaction R08623: 2-Oxo-5-methylthiopentanoic acid + Acetyl-CoA + H2O <=> 2-(3'-Methylthio)propylmalic acid + CoA [EC 2.3.3.17]. Catalysed by methylthioalkylmalate synthase 1 (MAM1, IMS3, K15741); methylthioalkylmalate synthase 3 (MAM3, IMS2, K15742). Genes: Arabidopsis MAM1, IMS2.
* Reaction R08624: 2-(3'-Methylthio)propylmalic acid <=> 3-(3'-Methylthio)propylmalic acid [EC 4.2.1.170]. Catalysed by 3-isopropylmalate/(R)-2-methylmalate dehydratase large subunit (leuC, IPMI-L, K01703); 3-isopropylmalate/methylthioalkylmalate dehydratase small subunit (MAM-IS, IPMI2, K21359). Genes: Arabidopsis IIL1, IPMI2, IPMI1; E. coli leuC.
* 3-(3'-Methylthio)propylmalic acid => 2-Oxo-6-methylthiohexanoic acid. Reaction R08625: 3-(3'-Methylthio)propylmalic acid + NAD+ <=> 2-Oxo-6-methylthiohexanoic acid + CO2 + NADH + H+ [EC 1.1.1.-]. Catalysed by 3-isopropylmalate/methylthioalkylmalate dehydrogenase (MAM-D, IMDH3, K21360). Genes: Arabidopsis IMD1.
* 2-Oxo-6-methylthiohexanoic acid <=> Dihomomethionine. Reaction R08626: 2-Oxo-6-methylthiohexanoic acid + L-Amino acid <=> Dihomomethionine + 2-Oxo acid [EC 2.6.1.-]. Catalysed by branched-chain amino acid aminotransferase (ilvE, K00826). Genes: human BCAT1, BCAT2; budding yeast BAT1, BAT2; Arabidopsis BCAT-1, BCAT-2, BCAT7, AT1G50110, BCAT3, ATBCAT-5; E. coli ilvE.
* Dihomomethionine => 5-Methylthiopentanaldoxime. Reaction R08670: Dihomomethionine + 2 [Reduced NADPH---hemoprotein reductase] + 2 Oxygen <=> 5-Methylthiopentanaldoxime + 2 [Oxidized NADPH---hemoprotein reductase] + CO2 + 3 H2O [EC 1.14.14.42]. Catalysed by homomethionine N-monooxygenase (CYP79F1, K12154). Genes: Arabidopsis CYP79F1.
* 2-Oxo-6-methylthiohexanoic acid => 2-(4'-Methylthio)butylmalic acid. Reaction R08627: 2-Oxo-6-methylthiohexanoic acid + Acetyl-CoA + H2O <=> 2-(4'-Methylthio)butylmalic acid + CoA [EC 2.3.3.17]. Catalysed by methylthioalkylmalate synthase 3 (MAM3, IMS2, K15742). Genes: Arabidopsis IMS2.
* Reaction R08628: 2-(4'-Methylthio)butylmalic acid <=> 3-(4'-Methylthio)butylmalic acid [EC 4.2.1.170]. Catalysed by 3-isopropylmalate/(R)-2-methylmalate dehydratase large subunit (leuC, IPMI-L, K01703); 3-isopropylmalate/methylthioalkylmalate dehydratase small subunit (MAM-IS, IPMI2, K21359). Genes: Arabidopsis IIL1, IPMI2, IPMI1; E. coli leuC.
* 3-(4'-Methylthio)butylmalic acid => 2-Oxo-7-methylthioheptanoic acid. Reaction R08629: 3-(4'-Methylthio)butylmalic acid + NAD+ <=> 2-Oxo-7-methylthioheptanoic acid + CO2 + NADH + H+ [EC 1.1.1.-]. Catalysed by 3-isopropylmalate/methylthioalkylmalate dehydrogenase (MAM-D, IMDH3, K21360). Genes: Arabidopsis IMD1.
* 2-Oxo-7-methylthioheptanoic acid => 2-(5'-Methylthio)pentylmalic acid. Reaction R08631: 2-Oxo-7-methylthioheptanoic acid + Acetyl-CoA + H2O <=> 2-(5'-Methylthio)pentylmalic acid + CoA [EC 2.3.3.17]. Catalysed by methylthioalkylmalate synthase 3 (MAM3, IMS2, K15742). Genes: Arabidopsis IMS2.
* Reaction R08634: 2-(5'-Methylthio)pentylmalic acid <=> 3-(5'-Methylthio)pentylmalic acid [EC 4.2.1.170]. Catalysed by 3-isopropylmalate/(R)-2-methylmalate dehydratase large subunit (leuC, IPMI-L, K01703); 3-isopropylmalate/methylthioalkylmalate dehydratase small subunit (MAM-IS, IPMI2, K21359). Genes: Arabidopsis IIL1, IPMI2, IPMI1; E. coli leuC.
* 3-(5'-Methylthio)pentylmalic acid => 2-Oxo-8-methylthiooctanoic acid. Reaction R08636: 3-(5'-Methylthio)pentylmalic acid + NAD+ <=> 2-Oxo-8-methylthiooctanoic acid + CO2 + NADH + H+ [EC 1.1.1.-]. Catalysed by 3-isopropylmalate/methylthioalkylmalate dehydrogenase (MAM-D, IMDH3, K21360). Genes: Arabidopsis IMD1.
* 2-Oxo-8-methylthiooctanoic acid <=> Tetrahomomethionine. Reaction R08638: 2-Oxo-8-methylthiooctanoic acid + L-Amino acid <=> Tetrahomomethionine + 2-Oxo acid [EC 2.6.1.-].
* Tetrahomomethionine => 7-Methylthioheptanaldoxime. Reaction R08673: Tetrahomomethionine + 2 [Reduced NADPH---hemoprotein reductase] + 2 Oxygen <=> 7-Methylthioheptanaldoxime + 2 [Oxidized NADPH---hemoprotein reductase] + CO2 + 3 H2O [EC 1.14.14.42]. Catalysed by homomethionine N-monooxygenase (CYP79F1, K12154). Genes: Arabidopsis CYP79F1.
* 2-Oxo-8-methylthiooctanoic acid => 2-(6'-Methylthio)hexylmalic acid. Reaction R08640: 2-Oxo-8-methylthiooctanoic acid + Acetyl-CoA + H2O <=> 2-(6'-Methylthio)hexylmalic acid + CoA [EC 2.3.3.17]. Catalysed by methylthioalkylmalate synthase 3 (MAM3, IMS2, K15742). Genes: Arabidopsis IMS2.
* Reaction R08641: 2-(6'-Methylthio)hexylmalic acid <=> 3-(6'-Methylthio)hexylmalic acid [EC 4.2.1.170]. Catalysed by 3-isopropylmalate/(R)-2-methylmalate dehydratase large subunit (leuC, IPMI-L, K01703); 3-isopropylmalate/methylthioalkylmalate dehydratase small subunit (MAM-IS, IPMI2, K21359). Genes: Arabidopsis IIL1, IPMI2, IPMI1; E. coli leuC.
* 3-(6'-Methylthio)hexylmalic acid => 2-Oxo-9-methylthiononanoic acid. Reaction R08642: 3-(6'-Methylthio)hexylmalic acid + NAD+ <=> 2-Oxo-9-methylthiononanoic acid + CO2 + NADH + H+ [EC 1.1.1.-]. Catalysed by 3-isopropylmalate/methylthioalkylmalate dehydrogenase (MAM-D, IMDH3, K21360). Genes: Arabidopsis IMD1.
* 2-Oxo-9-methylthiononanoic acid <=> Pentahomomethionine. Reaction R08643: 2-Oxo-9-methylthiononanoic acid + L-Amino acid <=> Pentahomomethionine + 2-Oxo acid [EC 2.6.1.-].
* 2-Oxo-9-methylthiononanoic acid => 2-(7'-Methylthio)heptylmalic acid. Reaction R08644: 2-Oxo-9-methylthiononanoic acid + Acetyl-CoA + H2O <=> 2-(7'-Methylthio)heptylmalic acid + CoA [EC 2.3.3.17]. Catalysed by methylthioalkylmalate synthase 3 (MAM3, IMS2, K15742). Genes: Arabidopsis IMS2.
* Reaction R08645: 2-(7'-Methylthio)heptylmalic acid <=> 3-(7'-Methylthio)heptylmalic acid [EC 4.2.1.170]. Catalysed by 3-isopropylmalate/(R)-2-methylmalate dehydratase large subunit (leuC, IPMI-L, K01703); 3-isopropylmalate/methylthioalkylmalate dehydratase small subunit (MAM-IS, IPMI2, K21359). Genes: Arabidopsis IIL1, IPMI2, IPMI1; E. coli leuC.
* 3-(7'-Methylthio)heptylmalic acid => 2-Oxo-10-methylthiodecanoic acid. Reaction R08646: 3-(7'-Methylthio)heptylmalic acid + NAD+ <=> 2-Oxo-10-methylthiodecanoic acid + CO2 + NADH + H+ [EC 1.1.1.-]. Catalysed by 3-isopropylmalate/methylthioalkylmalate dehydrogenase (MAM-D, IMDH3, K21360). Genes: Arabidopsis IMD1.
* 2-Oxo-10-methylthiodecanoic acid <=> Hexahomomethionine. Reaction R08647: 2-Oxo-10-methylthiodecanoic acid + L-Amino acid <=> Hexahomomethionine + 2-Oxo acid [EC 2.6.1.-].
* Hexahomomethionine => 9-Methylthiononanaldoxime. Reaction R08675: Hexahomomethionine + 2 [Reduced NADPH---hemoprotein reductase] + 2 Oxygen <=> 9-Methylthiononanaldoxime + 2 [Oxidized NADPH---hemoprotein reductase] + CO2 + 3 H2O [EC 1.14.14.42]. Catalysed by homomethionine N-monooxygenase (CYP79F1, K12154); homomethionine N-monooxygenase (CYP79F2, K12155). Genes: Arabidopsis CYP79F1, CYP79F2.
* L-Valine => (E)-2-Methylpropanal oxime. Reaction R08663: L-Valine + 2 Oxygen + 2 [Reduced NADPH---hemoprotein reductase] <=> (E)-2-Methylpropanal oxime + 2 [Oxidized NADPH---hemoprotein reductase] + CO2 + 3 H2O [EC 1.14.14.38]. Catalysed by valine N-monooxygenase (CYP79D1_2, K13401).
* L-Leucine => 3-Methylbutyraldehyde oxime. Reaction R08664: L-Leucine + 2 Oxygen + 2 NADPH + 2 H+ <=> 3-Methylbutyraldehyde oxime + 3 H2O + 2 NADP+ + CO2 [EC 1.14.13.-].
* 4-Methylthiobutyl-desulfoglucosinolate => Glucoerucin. Reaction R08671: 4-Methylthiobutyl-desulfoglucosinolate + 3'-Phosphoadenylyl sulfate <=> Glucoerucin + Adenosine 3',5'-bisphosphate [EC 2.8.2.-]. Catalysed by aromatic desulfoglucosinolate sulfotransferase (ST5A, SOT16, K11821); aliphatic desulfoglucosinolate sulfotransferase (ST5B_C, SOT18_17, K22321). Genes: Arabidopsis SOT16, SOT17, SOT18.
* Links Glucoerucin and Glucoraphanin. Reaction R13775: Glucoerucin + NADPH + H+ + Oxygen <=> Glucoraphanin + NADP+ + H2O. Catalysed by aliphatic glucosinolate S-oxygenase (GS-OX, K22324). Genes: Arabidopsis FMO_GS-OX5, FMO_GS-OX2, FMO_GS-OX3, FMO_GS-OX4, FMO_GS-OX1.
* Reaction R13776: Glucoraphanin <=> Gluconapin. Catalysed by 2-oxoglutarate-dependent dioxygenase (AOP2, K29295). Genes: Arabidopsis AOP3.
* Reaction R13777: Gluconapin <=> Progoitrin. Catalysed by 3-butenylglucosinolate 2-hydroxylase (GSL-OH, K29296). Genes: Arabidopsis AT2G25450, AT2G30830.
* Trihomomethionine => 6-Methylthiohexanaldoxime. Reaction R08672: Trihomomethionine + 2 [Reduced NADPH---hemoprotein reductase] + 2 Oxygen <=> 6-Methylthiohexanaldoxime + 2 [Oxidized NADPH---hemoprotein reductase] + CO2 + 3 H2O [EC 1.14.14.42]. Catalysed by homomethionine N-monooxygenase (CYP79F1, K12154). Genes: Arabidopsis CYP79F1.
* Reaction R08690: L-Phenylalanine <=> L-Homophenylalanine.
* L-Homophenylalanine => 3-Phenylpropionaldoxim. Reaction R08655: L-Homophenylalanine + 2 Oxygen + 2 NADPH + 2 H+ <=> 3-Phenylpropionaldoxim + 2 NADP+ + CO2 + 3 H2O [EC 1.14.13.-].
* L-Isoleucine => (E)-2-Methylbutanal oxime. Reaction R09403: L-Isoleucine + 2 Oxygen + 2 [Reduced NADPH---hemoprotein reductase] <=> (E)-2-Methylbutanal oxime + 2 [Oxidized NADPH---hemoprotein reductase] + CO2 + 3 H2O [EC 1.14.14.39]. Catalysed by isoleucine N-monooxygenase (CYP79D3_4, K14984).
* L-Phenylalanine => (E)-Phenylacetaldoxime. Reaction R09578: L-Phenylalanine + 2 Oxygen + 2 [Reduced NADPH---hemoprotein reductase] <=> (E)-Phenylacetaldoxime + 2 [Oxidized NADPH---hemoprotein reductase] + CO2 + 3 H2O [EC 1.14.14.40]. Catalysed by phenylalanine N-monooxygenase (CYP79A2, K12153). Genes: Arabidopsis CYP79A2, CYP79A3P.
* (E)-Phenylacetaldoxime => S-(Phenylacetothiohydroximoyl)-L-cysteine. Reaction R10670: (E)-Phenylacetaldoxime + L-Cysteine + NADPH + Oxygen + H+ <=> S-(Phenylacetothiohydroximoyl)-L-cysteine + NADP+ + 2 H2O [EC 1.14.14.45, 1.14.-.-]. Catalysed by aromatic aldoxime N-monooxygenase (CYP83B1, K11818). Genes: Arabidopsis CYP83B1.
* S-(Phenylacetothiohydroximoyl)-L-cysteine => Phenylacetothiohydroximate. Reaction R08654: S-(Phenylacetothiohydroximoyl)-L-cysteine + H2O <=> Phenylacetothiohydroximate + Pyruvate + Ammonia [EC 4.4.1.-]. Catalysed by S-alkyl-thiohydroximate lyase SUR1 (SUR1, RTY, K11819). Genes: Arabidopsis SUR1.
* Phenylacetothiohydroximate => Benzyl-desulfoglucosinolate. Reaction R03213: UDP-glucose + Phenylacetothiohydroximate <=> UDP + Desulfoglucotropeolin [EC 2.4.1.195]. Catalysed by N-hydroxythioamide S-beta-glucosyltransferase (UGT74B1, K11820). Genes: Arabidopsis UGT74B1.
* Benzyl-desulfoglucosinolate => Glucotropaeolin. Reaction R03214: 3'-Phosphoadenylyl sulfate + Desulfoglucotropeolin <=> Adenosine 3',5'-bisphosphate + Glucotropaeolin [EC 2.8.2.24]. Catalysed by aromatic desulfoglucosinolate sulfotransferase (ST5A, SOT16, K11821). Genes: Arabidopsis SOT16.
* Links Glucotropaeolin and Phenyl-N-(sulfonatooxy)methanimidothioate. Reaction R13779: Glucotropaeolin + H2O <=> Phenyl-N-(sulfonatooxy)methanimidothioate + D-Glucose. Catalysed by myrosinase (K01237). Genes: Arabidopsis BGLU34, BGLU35, BGLU36, TGG2, TGG1, TGG3.
* Links Phenyl-N-(sulfonatooxy)methanimidothioate and Phenylacetonitrile. Reaction R13795: Phenyl-N-(sulfonatooxy)methanimidothioate <=> Phenylacetonitrile + Sulfate + Sulfur. Catalysed by thiohydroximate-O-sulfate sulfate/sulfur-lyase (nitrile-forming) (NSP, K26380). Genes: Arabidopsis NSP2, NSP3, NSP1, NSP4, NSP5.
* L-Tyrosine => (E)-4-Hydroxyphenylacetaldoxime. Reaction R10671: L-Tyrosine + 2 Oxygen + 2 [Reduced NADPH---hemoprotein reductase] <=> (E)-4-Hydroxyphenylacetaldehyde oxime + 2 [Oxidized NADPH---hemoprotein reductase] + 3 H2O + CO2 [EC 1.14.14.36]. Catalysed by tyrosine N-monooxygenase (CYP79A1, K13027).
* (E)-4-Hydroxyphenylacetaldoxime => S-(Hydroxyphenylacetothiohydroximoyl)-L-cysteine. Reaction R10672: (E)-4-Hydroxyphenylacetaldehyde oxime + L-Cysteine + NADPH + Oxygen + H+ <=> S-(Hydroxyphenylacetothiohydroximoyl)-L-cysteine + NADP+ + 2 H2O [EC 1.14.14.45]. Catalysed by aromatic aldoxime N-monooxygenase (CYP83B1, K11818). Genes: Arabidopsis CYP83B1.
* S-(Hydroxyphenylacetothiohydroximoyl)-L-cysteine => p-Hydroxyphenylacetothiohydroximate. Reaction R08660: S-(Hydroxyphenylacetothiohydroximoyl)-L-cysteine + H2O <=> p-Hydroxyphenylacetothiohydroximate + Pyruvate + Ammonia [EC 4.4.1.-]. Catalysed by S-alkyl-thiohydroximate lyase SUR1 (SUR1, RTY, K11819). Genes: Arabidopsis SUR1.
* p-Hydroxyphenylacetothiohydroximate => p-Hydroxybenzyldesulphoglucosinolate. Reaction R08661: p-Hydroxyphenylacetothiohydroximate + UDP-glucose <=> p-Hydroxybenzyldesulphoglucosinolate + UDP [EC 2.4.1.195]. Enzyme: N-hydroxythioamide S-beta-glucosyltransferase.
* p-Hydroxybenzyldesulphoglucosinolate => Sinalbin. Reaction R08662: p-Hydroxybenzyldesulphoglucosinolate + 3'-Phosphoadenylyl sulfate <=> Sinalbin + Adenosine 3',5'-bisphosphate [EC 2.8.2.-]. Catalysed by aromatic desulfoglucosinolate sulfotransferase (ST5A, SOT16, K11821). Genes: Arabidopsis SOT16.
* 7-Methylthioheptyl-desulfoglucosinolate => 7-Methylthioheptyl glucosinolate. Reaction R11887: 3'-Phosphoadenylyl sulfate + 7-Methylthioheptyl-desulfoglucosinolate <=> Adenosine 3',5'-bisphosphate + 7-Methylthioheptyl glucosinolate [EC 2.8.2.38]. Catalysed by aliphatic desulfoglucosinolate sulfotransferase (ST5B_C, SOT18_17, K22321). Genes: Arabidopsis SOT17, SOT18.
* 8-Methylthiooctyl-desulfoglucosinolate => 8-Methylthiooctyl glucosinolate. Reaction R11888: 3'-Phosphoadenylyl sulfate + 8-Methylthiooctyl-desulfoglucosinolate <=> Adenosine 3',5'-bisphosphate + 8-Methylthiooctyl glucosinolate [EC 2.8.2.38]. Catalysed by aliphatic desulfoglucosinolate sulfotransferase (ST5B_C, SOT18_17, K22321). Genes: Arabidopsis SOT17, SOT18.
* Links S-Glutathione-thiohydroximate and S-Cysteinylglycine-thiohydroximate. Reaction R13769: S-Glutathione-thiohydroximate + H2O <=> S-Cysteinylglycine-thiohydroximate + L-Glutamate [EC 3.4.19.16]. Catalysed by glucosinolate gamma-glutamyl hydrolase (GGP, K22314). Genes: Arabidopsis AT2G23960, AT2G23970, GGP1, AT4G30540, GGP3.
* Links 4-Hydroxyglucobrassicin and 4-Methoxyglucobrassicin. Reaction R13772: 4-Hydroxyglucobrassicin + S-Adenosyl-L-methionine <=> 4-Methoxyglucobrassicin + S-Adenosyl-L-homocysteine [EC 2.1.1.-]. Catalysed by hydroxy-3-indolylmethylglucosinolate O-methyltransferase (IGMT, K22703). Genes: Arabidopsis IGMT1, IGMT3, IGMT2, IGMT4, IGMT5.
* Links Isothiocyanate and Amine. Reaction R13781: Isothiocyanate + H2O <=> Amine + Carbonyl sulfide. Catalysed by isothiocyanate hydrolase (saxA, K29249).
* Links Benzyl isothiocyanate and Benzylamine. Reaction R13783: Benzyl isothiocyanate + H2O <=> Benzylamine + Carbonyl sulfide. Catalysed by isothiocyanate hydrolase (saxA, K29249).
* Links Glucosinolate and N-(Sulfonatooxy)alkanimidothioate. Reaction R13786: Glucosinolate + H2O <=> N-(Sulfonatooxy)alkanimidothioate + D-Glucose. Catalysed by myrosinase (K01237). Genes: Arabidopsis BGLU34, BGLU35, BGLU36, TGG2, TGG1, TGG3.
* Links N-(Sulfonatooxy)alkanimidothioate and Thiocyanate. Reaction R13784: N-(Sulfonatooxy)alkanimidothioate <=> Thiocyanate + Sulfate [EC 4.8.1.7, 4.8.1.8]. Catalysed by phenyl-N-(sulfonatooxy)methanimidothioate sulfolyase (TFP, K26382); N-(sulfonatooxy)prop-2-enimidothioate sulfolyase (TFP, K26383).
* Reaction R13785: N-(Sulfonatooxy)alkanimidothioate <=> Epithionitrile + Sulfate [EC 4.8.1.6, 4.8.1.8]. Catalysed by N-(sulfonatooxy)alkenimidothioic acid sulfate-lyase (epithionitrile-forming) (ESP, K26381); N-(sulfonatooxy)prop-2-enimidothioate sulfolyase (TFP, K26383). Genes: Arabidopsis ESP.

Other orthologs on the map
* indol-3-yl-methylglucosinolate hydroxylase (CYP81F, K00517) [EC 1.14.-.-]

Other compounds on the map
* Amino acid (C00045)
* Nitrile (C00726)
* Benzyl thiocyanate (C02660)
* desulfo-Glucosinolate (C17259)
* Thiohydroximic acid (C17261)
* S-[(E)-N-Hydroxy(indol-3-yl)acetimidoyl]-L-glutathione (C21620)
* S-[(Z)-N-Hydroxy(phenyl)acetimidoyl]-L-glutathione (C21622)
* (E)-1-(L-Cysteinylglycine-S-yl)-N-hydroxy-2-(1H-indol-3-yl)ethane-1-imine (C21663)
* (Z)-1-(L-Cysteinylglycine-S-yl)-N-hydroxy-2-phenylethane-1-imine (C21667)
* Epithionitrile (C22637)
* Prop-2-enylthiocyanate (C22642)
* 2-(Thiiran-2-yl)acetonitrile (C22643)
* 5-Methylthiopentylthiohydroximate (C23230)
* Aldoxime (C23231)
* (E)-1-(Glutathione-S-yl)-omega-(methylthio)butylhydroximate (C23235)
* (E)-1-(Glutathione-S-yl)-omega-(methylthio)pentylhydroximate (C23236)
* (E)-1-(L-Cysteinylglycine-S-yl)-N-hydroxy-omega-(methylsulfanyl)butan-1-imine (C23237)
* (E)-1-(L-Cysteinylglycine-S-yl)-N-hydroxy-omega-(methylsulfanyl)pentan-1-imine (C23238)

Modules
* Glucosinolate biosynthesis, tryptophan => glucobrassicin (M00370)
* Glucosinolate biosynthesis, homomethionine => glucoiberverin / dihomomethionine => glucoerucin (M01064)

Related pathways
* Cysteine and methionine metabolism (map00270)
* Valine, leucine and isoleucine biosynthesis (map00290)
* Phenylalanine, tyrosine and tryptophan biosynthesis (map00400)

Cross-references
* GO: 0019761

References
* Wittstock U and Halkier BA. Glucosinolate research in the Arabidopsis era. Trends Plant Sci 7:263-70 (2002) doi:10.1016/S1360-1385(02)02273-2
* Windsor AJ et al. Geographic and evolutionary diversification of glucosinolates among near relatives of Arabidopsis thaliana (Brassicaceae). Phytochemistry 66:1321-33 (2005) doi:10.1016/j.phytochem.2005.04.016
* Textor S et al. Biosynthesis of methionine-derived glucosinolates in Arabidopsis thaliana: recombinant expression and characterization of methylthioalkylmalate synthase, the condensing enzyme of the chain-elongation cycle. Planta 218:1026-35 (2004) doi:10.1007/s00425-003-1184-3
* Piotrowski M et al. Desulfoglucosinolate sulfotransferases from Arabidopsis thaliana catalyze the final step in the biosynthesis of the glucosinolate core structure. J Biol Chem 279:50717-25 (2004) doi:10.1074/jbc.M407681200
* Mikkelsen MD and Halkier BA. Metabolic engineering of valine- and isoleucine-derived glucosinolates in Arabidopsis expressing CYP79D2 from Cassava. Plant Physiol 131:773-9 (2003) doi:10.1104/pp.013425
* Chen S and Andreasson E. Update on glucosinolate metabolism and transport. Plant Physiol Biochem 39:743-758 (2001) doi:10.1016/S0981-9428(01)01301-8
* PubMed ids linked to this entry: 12049923, 12586901, 14740211, 15358770, 15913672
